Possible Homo sapiens genes, matched automatically to the figure's text: SEMA3E, RHOJ, SEA
Possible Mus musculus genes, matched automatically to the figure's text: Sema3e, Rhoj, tip, sea

Caption: (A) Tip cell dynamics are regulated by Sema3E-Plexin-D1 modulating Dll4-Notch signaling via a VEGF-induced negative feedback mechanism []. VEGF directly controls the expression of Plexin-D1 selectively in endothelial cells at the front of actively sprouting blood vessels. In turn, Sema3E-Plexin-D1 signaling inhibits the activity of VEGF-induced Dll4-Notch signaling pathway, which controls the balance between tip and stalk cells, thereby the retinal vascular network topology.(B) Sema3E-Plexin-D1 signaling contributes to proper vasculature formation after pathological condition such as ischemic retinopathy []. Sema3E-Plexin-D1 signaling counteracts VEGF-mediated signaling and the small GTPase RhoJ might be involved in modulating the two pathways. Under the ischemic retinopathy condition, abnormal extraretinal vascular projections are suppressed by enhancing Sema3E-Plexin-D1 signaling. (C) Plexin-D1 signaling induces soluble flt-1 expression to negatively control VEGF signaling in zebra fish truck []. During zebrafish segmental artery development, Plexin-D1-mediated signaling limits aorta’s angiogenic potential by inhibiting VEGF signaling via soluble flt-1. The specific member of Sema3 subfamily that mediates this event in the zebrafish is yet to be identified.
Paper: The role and mechanism-of-action of Sema3E and Plexin-D1 in vascular and neural development. Won-Jong Oh, et al. Semin Cell Dev Biol. ;24(3):156-162. PMC3612391, F2
Pathway figure: Role and mechanism-of-action of Sema3E and Plexin-D1 in vascular and neural development
